Organism: Pseudomonas aeruginosa PAO1
Source: PAMDB

## Reactions of these enzymes among the pathway's metabolites
1. 2-Polyprenylphenol + Carbon dioxide + 4-Hydroxy-3-polyprenylbenzoate <=> 4-Hydroxy-3-polyprenylbenzoate + 2-Polyprenylphenol; enzyme: 3-octaprenyl-4-hydroxybenzoate carboxy-lyase (ubiD)

## Proteins
2-octaprenyl-6-methoxyphenol hydroxylase (ubiH, PA5223); 3-demethylubiquinone-9 3-methyltransferase (ubiG, PA3171); 3-octaprenyl-4-hydroxybenzoate carboxy-lyase (ubiD, PA5237); 4-hydroxybenzoate octaprenyltransferase (ubiA, PA5358); Ubiquinone/menaquinone biosynthesis methyltransferase ubiE (ubiE, PA5063)

## Metabolites
2-Octaprenyl-6-hydroxyphenol; 2-Octaprenyl-6-methoxyphenol; 2-Octaprenylphenol; 2-Polyprenylphenol; 4-Hydroxy-3-polyprenylbenzoate; 4-Hydroxybenzoic acid; 4-Hydroxyphenylpyruvic acid; Adenosine monophosphate; Adenosine triphosphate; Carbon dioxide; Chorismate; Coenzyme A; Demethylmenaquinol; Geranyl-PP; Hydrogen ion; Hydroquinone; L-Tyrosine; Menaquinol 6; NAD; NADH; NADP; NADPH; Octaprenyl diphosphate; Pyrophosphate; Pyruvic acid; Quinone; S-Adenosylhomocysteine; S-Adenosylmethionine; Ubiquinone-6; Water; alpha-Ketoglutarate

Pathway: Ubiquinone and other terpenoid-quinone biosynthesis (pae00130)